Category: Basal body;Nucleoplasm;Primary cilium;Primary cilium transition zone
Organism: Homo sapiens
Source: HPA subcellular, additional location

Members (3):
ADH1A, ADH1B, ADH1C